Metabolic pathways of co-producing 1,3-PDO and 3-HP
Progress in 1,3-propanediol biosynthesis. Boran Li, et al. Front Bioeng Biotechnol. 2024;12(NA). PMC11637877, F5

Metabolic pathways of co-producing 1,3-PDO and 3-HP. The crucial intermediate 3-HPA is used to produce 3-hydroxypropionic acid (3-HP) under the catalyzation of GabD4 via oxidation reaction, and the NAD+ is reduced to NADH which could be converted to NADPH. Meanwhile, 3-HPA is catalyzed to form 1,3-PDO by PDOR/YqhD in the presence of NADPH
